L-valine biosynthesis in Aspergillus terreus (strain NIH 2624 / FGSC A1156)

Class: Amino-acid biosynthesis

Sub-pathway: L-valine from pyruvate
Step 3 of 4: Dihydroxy-acid dehydratase astD, mitochondrial, gene astD, UniProt Q0CPG9, EC 4.2.1.9
  (2R)-2,3-dihydroxy-3-methylbutanoate => 3-methyl-2-oxobutanoate + H2O [RHEA:24809] PMID:29995859
  (2R,3R)-2,3-dihydroxy-3-methylpentanoate => (S)-3-methyl-2-oxopentanoate + H2O [RHEA:27694]
  Cofactors: [2Fe-2S] cluster, Mg(2+)
  Regulation: DHAD activity is not inhibited by the dihydroxyacid dehydratase inhibitor aspterric acid (AA).
  Location: Mitochondrion
  Function: Dihydroxyacid dehydratase; part of the gene cluster that mediates the biosynthesis of the sesquiterpenoid aspterric acid (AA), an inhibitor of dihydroxy-acid dehydratase (DHAD) effective as an herbicide (PubMed:29995859). Performs the third step in the common pathway leading to biosynthesis of branched-chain amino acids (PubMed:29995859). Catalyzes the dehydration of (2R,3R)-2,3-dihydroxy-3-methylpentanoate (2,3-dihydroxy-3-methylvalerate) into 2-oxo-3-methylpentanoate (2-oxo-3-methylvalerate) and of (2R)-2,3-dihydroxy-3-methylbutanoate (2,3-dihydroxyisovalerate) into 2-oxo-3-methylbutanoate (2-oxoisovalerate), the penultimate precursor to L-isoleucine and L-valine, respectively (PubMed:29995859). AstD confers self-resistance in the presence of the dihydroxyacid dehydratase inhibitor aspterric acid (AA) produced by the ast cluster (PubMed:29995859).
  Evidence for the pathway: experimental (PMID:29995859)
